Organism: Escherichia coli K-12 MG1655
Source: ECMDB

## Proteins
2-oxoglutarate dehydrogenase E1 component (sucA, b0726, P0AFG3); Aconitate hydratase 1 (acnA, b1276, P25516); Aconitate hydratase 2 (acnB, b0118, P36683); Citrate synthase (gltA, b0720, P0ABH7); Dihydrolipoyl dehydrogenase (lpdA, b0116, P0A9P0); Dihydrolipoyllysine-residue succinyltransferase component of 2-oxoglutarate dehydrogenase complex (sucB, b0727, P0AFG6); Fumarate hydratase class I, aerobic (fumA, b1612, P0AC33); Fumarate hydratase class I, anaerobic (fumB, b4122, P14407); Fumarate hydratase class II (fumC, b1611, P05042); Isocitrate dehydrogenase [NADP] (icd, b1136, P08200); Malate dehydrogenase (mdh, b3236, P61889); Malate:quinone oxidoreductase (mqo, b2210, P33940); Succinate dehydrogenase cytochrome b556 subunit (sdhC, b0721, P69054); Succinate dehydrogenase flavoprotein subunit (sdhA, b0723, P0AC41); Succinate dehydrogenase hydrophobic membrane anchor subunit (sdhD, b0722, P0AC44); Succinate dehydrogenase iron-sulfur subunit (sdhB, b0724, P07014); Succinyl-CoA ligase [ADP-forming] subunit alpha (sucD, b0729, P0AGE9); Succinyl-CoA ligase [ADP-forming] subunit beta (sucC, b0728, P0A836)

## Metabolites
ADP; Acetyl-CoA; Adenosine triphosphate; Carbon dioxide; Citric acid; Coenzyme A; D-threo-Isocitric acid; FAD; Fumaric acid; Hydrogen ion; Hydroquinone; L-Malic acid; NAD; NADH; NADP; NADPH; Oxalacetic acid; Oxoglutaric acid; Phosphate; Quinone; Succinic acid; Succinyl-CoA; Ubiquinol-4; Ubiquinone-4; Water; cis-Aconitic acid; ferroheme b

## Reactions of these enzymes among the pathway's metabolites
1. Oxoglutaric acid + NAD + Coenzyme A => NADH + Carbon dioxide + Succinyl-CoA; enzyme: 2-oxoglutarate dehydrogenase E1 component (sucA), Dihydrolipoyl dehydrogenase (lpdA), Dihydrolipoyllysine-residue succinyltransferase component of 2-oxoglutarate dehydrogenase complex (sucB)
2. Succinyl-CoA + Adenosine diphosphate + Phosphate + ADP => Adenosine triphosphate + Coenzyme A + Succinic acid; enzyme: Succinyl-CoA ligase [ADP-forming] subunit alpha (sucD), Succinyl-CoA ligase [ADP-forming] subunit beta (sucC)
3. Succinic acid + Ubiquinone-4 => Fumaric acid + Ubiquinol-4; enzyme: Succinate dehydrogenase cytochrome b556 subunit (sdhC), Succinate dehydrogenase flavoprotein subunit (sdhA), Succinate dehydrogenase hydrophobic membrane anchor subunit (sdhD), Succinate dehydrogenase iron-sulfur subunit (sdhB)
4. Fumaric acid + Water => L-Malic acid; enzyme: Fumarate hydratase class I, aerobic (fumA), Fumarate hydratase class I, anaerobic (fumB), Fumarate hydratase class II (fumC)
5. L-Malic acid => Fumaric acid + Water (PMID 22102590); enzyme: Fumarate hydratase class I, aerobic (fumA)
6. L-Malic acid + NAD => Oxalacetic acid + NADH (PMID 22102590); enzyme: Malate dehydrogenase (mdh)
7. Oxalacetic acid + Water + Acetyl-CoA => Citric acid + Coenzyme A + Hydrogen Ion; enzyme: Citrate synthase (gltA)
8. Citric acid <=> cis-Aconitic acid + Water (R01325; PMID 21988831); enzyme: Aconitate hydratase 1 (acnA), Aconitate hydratase 2 (acnB)
9. Water + cis-Aconitic acid <=> Citric acid; enzyme: Aconitate hydratase 1 (acnA), Aconitate hydratase 2 (acnB)
10. cis-Aconitic acid + Water => D-threo-Isocitric acid; enzyme: Aconitate hydratase 1 (acnA), Aconitate hydratase 2 (acnB)
11. D-threo-Isocitric acid + NADP => Carbon dioxide + NADPH + Oxoglutaric acid; enzyme: Isocitrate dehydrogenase [NADP] (icd)
12. L-Malic acid + Quinone => Oxalacetic acid + Hydroquinone; enzyme: Malate:quinone oxidoreductase (mqo)
13. Succinyl-CoA + Adenosine diphosphate + Phosphate => Adenosine triphosphate + Coenzyme A + Succinic acid; enzyme: Succinyl-CoA ligase [ADP-forming] subunit alpha (sucD), Succinyl-CoA ligase [ADP-forming] subunit beta (sucC)

Pathway: TCA cycle (ubiquinol-4) (PW001004)